livJ
Escherichia coli K-12 MG1655, RegulonDB 14.5

Location: 3598555-3599658, reverse strand
Promoter sequences: the transcription start is the capital letter

Genes in order:
1. livJ (b3460): branched chain amino acid/phenylalanine ABC transporter periplasmic binding protein

Transcription units:
- livJ, from promoter livJp (sigma70), start -104 from livJ, sequence attgttaataaactgtcaaaatagctattccaatatcataaaaatcgggtatgttttagcAgagtatgctgctaaagcacg; activated by DksA-ppGpp, ppGpp; repressed by Lrp-L-leucine. Weak evidence, PMID 2195019, 1729203.
